# (S)-Tembetarine
KEGG compound C21491

Properties:
  Formula: C20H26NO4
  Exact mass: 344.1862
  Mol weight: 344.4247

Reactions:
  S-Adenosyl-L-methionine + (S)-Reticuline <=> S-Adenosyl-L-homocysteine + (S)-Tembetarine (R11595, EC 2.1.1.337)

Cross-references:
  CAS: 18446-73-6
  PubChem: 333497474
